Curated chemical-gene interactions, Comparative Toxicogenomics Database
Organism: Bos taurus

Effects on cell and tissue processes:
- [Folic Acid affects amino acid biosynthetic process] which results in decreased abundance of the compound, in Plasma (PMID 17582128)

Compound: Aspartic Acid (MeSH D001224)
